# Phosphatidylcholine Biosynthesis PC(9D3/9D3) (SMP0030271, PW031153)

Organism: Homo sapiens
Category: Metabolite Pathway / Metabolic

## Summary
Phosphatidylcholines (PC) are a class of phospholipids that incorporate a phosphocholine headgroup into a diacylglycerol backbone. They are the most abundant phospholipid in eukaryotic cell membranes and has both structural and signalling roles. In eukaryotes, there exist two phosphatidylcholine biosynthesis pathways: the Kennedy pathway and the methylation pathway. The Kennedy pathway begins with the direct phosphorylation of free choline into phosphocholine followed by conversion into CDP-choline and subsequently phosphatidylcholine. It is the major synthesis route in animals. The methylation pathway involves the 3 successive methylations of phosphatidylethanolamine to form phosphatidylcholine. The first reaction of the Kennedy pathway involves the cytosol-localized enzyme choline/ethanolamine kinase catalyzing the conversion of choline into phosphocholine. Second, choline-phosphate cytidylyltransferase, localized to the endoplasmic reticulum membrane, catalyzes the conversion of phosphocholine to CDP-choline. Last, choline/ethanolaminephosphotransferase catalyzes phosphatidylcholine biosynthesis from CDP-choline. It requires either magnesium or manganese ions as cofactors. A parallel Kennedy pathway forms phosphatidylethanolamine from ethanolamine - the only difference being a different enzyme, ethanolamine-phosphate cytidylyltransferase, catalyzing the second step. Phosphatidylethanolamine is also synthesized from phosphatidylserine in the mitochondrial membrane by phosphatidylserine decarboxylase. Phosphatidylethanolamine funnels into the methylation pathway in which phosphatidylethanolamine N-methyltransferase (PEMT) then catalyzes three sequential N-methylation steps to convert phosphatidylethanolamine to phosphatidylcholine. PEMT uses S-adenosyl-L-methionine as a methyl donor.

## Proteins
Phosphatidylethanolamine N-methyltransferase (PEMT, Q9UBM1); Phosphatidylserine decarboxylase proenzyme (PISD, Q9UG56); Ethanolamine-phosphate cytidylyltransferase (PCYT2, Q99447); Choline/ethanolaminephosphotransferase 1 (CEPT1, Q9Y6K0); Choline kinase alpha (CHKA, P35790); Choline-phosphate cytidylyltransferase A (PCYT1A, P49585)

## Metabolites
Adenosine diphosphate; Adenosine triphosphate; CDP-Choline; CDP-Ethanolamine; Carbon dioxide; Choline; Cytidine monophosphate; Cytidine triphosphate; DG(9D3/9D3/0:0); Ethanolamine; Hydrogen Ion; O-Phosphoethanolamine; PC(9D3/9D3); PE(9D3/9D3); PE-NMe(9D3/9D3); PE-NMe2(9D3/9D3); PS(9D3/9D3); Phosphorylcholine; Pyrophosphate; S-Adenosylhomocysteine; S-Adenosylmethionine

## Steps
1. PS(9D3/9D3) => PE(9D3/9D3) + Carbon dioxide; catalysed by Phosphatidylserine decarboxylase proenzyme (PISD)
2. PE(9D3/9D3) + S-Adenosylmethionine => S-Adenosylhomocysteine + PE-NMe(9D3/9D3); catalysed by Phosphatidylethanolamine N-methyltransferase (PEMT)
3. PE-NMe(9D3/9D3) + S-Adenosylmethionine => PE-NMe2(9D3/9D3) + S-Adenosylhomocysteine; catalysed by Phosphatidylethanolamine N-methyltransferase (PEMT); EC 2.1.1.71
4. PE-NMe2(9D3/9D3) + S-Adenosylmethionine => S-Adenosylhomocysteine + PC(9D3/9D3); catalysed by Phosphatidylethanolamine N-methyltransferase (PEMT); EC 2.1.1.71
5. Ethanolamine + Adenosine triphosphate => Adenosine diphosphate + Hydrogen Ion + O-Phosphoethanolamine; catalysed by Choline kinase alpha (CHKA); EC 2.7.1.82
6. Cytidine triphosphate + O-Phosphoethanolamine => CDP-Ethanolamine + Pyrophosphate; catalysed by Ethanolamine-phosphate cytidylyltransferase (PCYT2); EC 2.7.7.14
7. CDP-Ethanolamine + DG(9D3/9D3/0:0) => Cytidine monophosphate + PE(9D3/9D3); catalysed by Choline/ethanolaminephosphotransferase 1 (CEPT1)
8. Choline + Adenosine triphosphate => Adenosine diphosphate + Phosphorylcholine; catalysed by Choline kinase alpha (CHKA)
9. Cytidine triphosphate + Phosphorylcholine => CDP-Choline + Pyrophosphate; catalysed by Choline-phosphate cytidylyltransferase A (PCYT1A); EC 2.7.7.15
10. DG(9D3/9D3/0:0) + CDP-Choline => Cytidine monophosphate + Hydrogen Ion + PC(9D3/9D3); catalysed by Choline/ethanolaminephosphotransferase 1 (CEPT1)

## References
PMID 19915674, PMID 22791820, PMID 10893425, PMID 24387990, PMID 24387991, PMID 7918629, PMID 9083101, PMID 14702039